Possible Homo sapiens genes, matched automatically to the figure's text: ZNF320, PLEKHG3, PLEKHG4, MAP3K1, TSPAN6, KDM4B, CREB5, ZNF608, IL4R, PLD2, ARRDC2, ZNF44, CLEC2D, ASF1A, ZNF232, TBX19, AMFR, GIT2, PLXNB1, HSF4, SH3BP2, ZNF684, ZNF630, RALGDS, PAQR7, MMP14, FOXM1, DERL1, NDC80, BARX2, CDH2, RIT1, MCM7, ASF1B, E2F1, HMOX1, ABLIM3, EZH2, DIRAS2, AXL, IQGAP3, MCM5, MUC1, CDK18, QRFPR, BNIP3, ARHGAP24, TRIP13, UHRF1, ABCG1, SCARB1, KCTD1, EMX1, ALDH1A2
Possible Mus musculus genes, matched automatically to the figure's text: Plekhg3, Plekhg4, Map3k1, oh, Tspan6, Kdm4b, Creb5, Pld2, Arrdc2, Clec2d, Asf1a, Tbx19, Amfr, Git2, Plxnb1, Hsf4, Sh3bp2, Ralgds, Paqr7, Mmp14, Foxm1, Derl1, Ndc80, Barx2, Cdh2, Rit1, Mcm7, Asf1b, E2f1, Hmox1, Ablim3, Ezh2, Diras2, Axl, Iqgap3, Mcm5, Muc1, Cdk18, Qrfpr, Bnip3, Arhgap24, Trip13, Uhrf1, Abcg1, Scarb1, Kctd1, Emx1, Aldh1a2

Caption: Directed networks representing relationships between modules (boxed), as well as gene-gene relationships within four separate modules. Each node is outlined based on its module color. Key drivers are represented by large nodes, and shaded key drivers are those with known associations to the opioid pathway.
Paper: Identifying Clear Cell Renal Cell Carcinoma Coexpression Networks Associated with Opioid Signaling and Survival. Joseph R. Scarpa, et al. Cancer Res. ;81(4):1101-1110. PMC8026647, F4
Pathway figure: Reconstructing directed transcriptional networks and master regulators in ccRCC
